Reaction: H2O + Cholesteryl palmitate <-> Cholesterol + Palmitate (SABIO-RK)
MetaNetX Reaction: MNXR130924

Streptomyces sp.: sterol esterase (EC 3.1.1.13), che (Q2AAT6). Source: Novel cholesterol esterase secreted by Streptomyces persists during aqueous long-term storage (PMID 16503286).
  - Cholesteryl palmitate + H2O => Cholesterol + Palmitate; activated by Triton X-100; pH 7, 37 °C; concentration(Triton X-100) 3.33 mg/ml, Km(Cholesteryl palmitate) 0.0068 M, kcat 96.7 s^-1, kcat/Km(Cholesteryl palmitate) 1.42e+04 M^-1 s^-1, concentration(Cholesteryl palmitate) 0 to 0.0002 M